Relations of Homo sapiens IFI16 in Comparative Toxicogenomics Database, through Pathway Commons
Gene-to-gene relations here were derived automatically, often by joining two papers through a shared chemical. They need not mean that one gene acts on the other.

IFI16 controls expression of RRM2.
IFI16 has its expression controlled by NOG [PMID 27188386]; TP53 [PMID 15016801].
IFI16 is affected by (-)-demecolcine [PMID 23649840]; 17beta-estradiol [PMID 22574217, 23373633]; 2,4,6-tribromophenol [PMID 31675489]; 3,3',5,5'-tetrabromobisphenol A [PMID 31675489]; 5-fluorouracil; Arsenic Trioxide [PMID 15761015, 15894607, 25419056]; Bisphenol B [PMID 34186270]; CGP 52608 [PMID 28238834]; Copper [PMID 20971185]; Delta(9)-tetrahydrocannabinol [PMID 29691375]; N(alpha)-methyl-L-tryptophan [PMID 31054353]; N-methyl-N'-nitro-N-nitrosoguanidine [PMID 26921499]; S-(1,2-dichlorovinyl)-L-cysteine [PMID 35811015]; T-2 toxin [PMID 34581912]; aflatoxin B1 [PMID 20106945]; all-trans-retinoic acid [PMID 15498508, 15894607, 21934132, 33167477]; atazanavir sulfate [PMID 33819548]; belinostat [PMID 26272509, 27188386]; benzo[a]pyrene [PMID 27901495, 32234424]; bis(2-ethylhexyl) phthalate [PMID 31163220]; bisphenol A [PMID 29275510, 31675489]; carbamazepine [PMID 25979313]; chenodeoxycholic acid [PMID 33819548]; cisplatin [PMID 21151649, 27392435]; cyclosporin A [PMID 20106945, 27989131, 33819548, 34681664].
IFI16 is affected by decabromodiphenyl ether [PMID 31675489]; deoxycholic acid [PMID 33819548]; dorsomorphin [PMID 27188386]; doxorubicin [PMID 29803840]; ethyl methanesulfonate [PMID 23649840]; formaldehyde [PMID 23649840]; glycochenodeoxycholic acid [PMID 33819548]; glycocholic acid [PMID 33819548]; glycodeoxycholic acid [PMID 33819548]; hydrogen peroxide [PMID 34581912]; lipopolysaccharide [PMID 30501627]; mercury dibromide [PMID 27188386]; methylmercury chloride [PMID 23179753, 26272509, 27188386, 28001369]; nefazodone [PMID 33819548]; nickel atom [PMID 23195993, 24768652, 25583101]; ochratoxin A [PMID 29098329]; panobinostat [PMID 26272509, 27188386]; paracetamol [PMID 21420995]; phenylmercury acetate [PMID 27188386]; pinostrobin [PMID 37777166]; ribonucleotide; sarin [PMID 19522546]; sodium arsenite [PMID 25199682]; succimer [PMID 26378955]; sunitinib [PMID 31533062].
IFI16 is affected by tamibarotene [PMID 15498508]; tartrazine [PMID 33819548]; temozolomide [PMID 31758290]; testosterone enanthate [PMID 17440010]; thimerosal [PMID 27188386]; torcetrapib [PMID 23228038]; trichostatin A [PMID 24935251, 26272509, 27188386]; triclosan [PMID 34681664]; valproic acid [PMID 17292431, 24383497, 24935251, 25979313, 29154799]; vorinostat [PMID 26272509, 27188386].
IFI16 is in a complex with RORA; RRM2.